# DNA-directed RNA polymerase I complex
Organism: Drosophila melanogaster
Complex Portal accession: CPX-2602
Also called: RNAPI complex

Catalyzes the transcription of ribosomal RNA from a DNA template by acting as a nucleotidyl transferase that polymerizes ribonucleotides at the 3' end of an RNA transcript synthesizing precursors of rRNAs.

Gene Ontology: RNA polymerase I transcription regulatory region sequence-specific DNA binding (GO:0001163); nucleus (GO:0005634); RNA polymerase I complex (GO:0005736); transcription initiation at RNA polymerase I promoter (GO:0006361); transcription elongation by RNA polymerase I (GO:0006362); rRNA binding (GO:0019843); nucleolar large rRNA transcription by RNA polymerase I (GO:0042790); DNA-directed RNA polymerase activity (GO:0003899)

Components:
1. zinc(2+) (CHEBI:29105)
2. Polr1B (DNA-directed RNA polymerase I subunit RPA2, UniProt P20028)
3. Polr1A (DNA-directed RNA polymerase I subunit A, UniProt P91875)
4. Polr2F (DNA-directed RNA polymerases I, II, and III subunit RPABC2, UniProt Q24320)
5. Polr2K (UniProt Q6IGE3)
6. Polr2E (UniProt Q7JZF5)
7. Polr2L (DNA-directed RNA polymerases I, II, and III subunit RPABC5, UniProt Q9VC49)
8. Polr1H (UniProt Q9VD81)
9. Polr1E (UniProt Q9VE94)
10. Polr1D (DNA-directed RNA polymerases I and III subunit RPAC2, UniProt Q9VIZ0)
11. Polr1F (UniProt Q9VM72)
12. Polr1C (UniProt Q9VMX3)
13. Polr2H (UniProt Q9VNZ3)

EC: 2.7.7.6
Rhea reactions: RHEA:21248
Evidence: biological system reconstruction evidence based on inference from background scientific knowledge used in manual assertion (ECO:0005547)
References: PMID 33274328